MNXR104978: Tungstate transport via ABC system (periplasm)

Reaction: H(+) [side 1] + ADP [side 1] + tungstate [side 1] + phosphate [side 1] = ATP [side 1] + tungstate [side 2] + H2O [side 1]
Mass and charge balanced. Transport between compartments.
Compounds:
- H(+) (MNXM1; mnx:PROTON), H, charge 1, SMILES [H+]
- ADP (MNXM40333; chebi:456216), C10H12N5O10P2, charge -3, SMILES NC1=NC=NC2=C1N=CN2[C@@H]1O[C@H](COP(=O)([O-])OP(=O)([O-])[O-])[C@@H](O)[C@H]1O
- tungstate (MNXM741004; chebi:46502), O4W, charge -2, SMILES O=[W](=O)([O-])[O-]
- phosphate (MNXM9; chebi:43474), HO4P, charge -2, SMILES [H]OP(=O)([O-])[O-]
- ATP (MNXM3; chebi:30616), C10H12N5O13P3, charge -4, SMILES NC1=NC=NC2=C1N=CN2[C@@H]1O[C@H](COP(=O)([O-])OP(=O)([O-])OP(=O)([O-])[O-])[C@@H](O)[C@H]1O
- H2O (WATER; mnx:WATER), H2O, charge 0, SMILES [H]O[H]
EC numbers: 3.6.3.55 (Transferred entry: 7.3.2.6); 7.3.2.6 (ABC-type tungstate transporter); 7.3.2.g

The same reaction in each source database:
- BiGG TUNGSabcpp (Tungstate transport via ABC system (periplasm)): ADP C10H12N5O10P2 [cytosol] + H+ [cytosol] + Phosphate [cytosol] + Tungstate [cytosol] = ATP C10H12N5O13P3 [cytosol] + H2O H2O [cytosol] + Tungstate [periplasm]
- MetaCyc TRANS-RXN-242B: tungstate [outside] + ATP [inside] + H2O [inside] => tungstate [inside] + ADP [inside] + phosphate [inside] + H+ [inside]
- ModelSEED rxn09333 (tungstate transport via ABC system (periplasm); TUNGSabcpp; tungstate transp or ter; tungstate transport via ABC system; tungstate transporter): H2O [inside] + ATP [inside] + tungstate [outside] = ADP [inside] + Phosphate [inside] + H+ [inside] + tungstate [inside]
- ModelSEED rxn13756 (tungstate transp or ter; WO4abc; tungstate transport via ABC system; tungstate transporter): H2O [inside] + ATP [inside] + tungstate [outside] = ADP [inside] + Phosphate [inside] + H+ [inside] + tungstate [inside]
